# ATP6V0A2
Organism: Homo sapiens
Identifier: Q9Y487
Protein name: V-type proton ATPase 116 kDa subunit a 2

Regulation collected from pathway and interaction resources:
ATM (Serine-protein kinase ATM) acts on ATP6V0A2 [SPIKE; PMID 17525332]
TEAD1 (Transcriptional enhancer factor TEF-1) induces transcription of ATP6V0A2 [TRRUST, DoRothEA confidence D; PMID 15878913]
Binding partners, no direction known: CYTH2 [HINT, HPRD, SPIKE; PMID 16415858, 21307348, 17145710]

Intercellular roles and location: cell surface, intracellular, plasma membrane, plasma membrane transmembrane, receptor, transmembrane